a (2R)-2-hydroxycarboxylate (cpd40008) in ModelSEED biochemistry

formula C2H3O3R, charge 0; SMILES *C(=O)C(O)O

Synonyms: (2R)-2-hydroxy monocarboxylic acid anions; (2R)-2-hydroxycarboxylate; (2R)-alpha-hydroxy monocarboxylic acid anion; (2R)-alpha-hydroxy monocarboxylic acid anions; (R)-2-hydroxyacid anion; (R)-2-hydroxyacid anions

ChEBI 58314

Formed in:
- H2O + (S)-2-Haloacid <=> H+ + Sulfur-Acceptors + a (2R)-2-hydroxycarboxylate (rxn48670)
Consumed in:
- a_quinone + a (2R)-2-hydroxycarboxylate <=> H+ + a quinol + a 2-oxocarboxylate (rxn48674)
- Sulfur-Acceptors + a (2R)-2-hydroxycarboxylate <=> 3 H+ + Donor-H2 + a 2-oxocarboxylate (rxn49562)
- NAD + a (2R)-2-hydroxycarboxylate <=> NADH + 2 H+ + a 2-oxocarboxylate (rxn50412)
- NADP + a (2R)-2-hydroxycarboxylate <=> NADPH + 2 H+ + a 2-oxocarboxylate (rxn50422)